Left side:
- 2 x 1-octadecanoyl-sn-glycero-3-phospho-(1'-sn-glycerol) [1-octadecanoyl-sn-glycero-3-phospho-(1'-sn-glycerol)(1−)]: CHEBI:72827; formula C24H48O9P, charge -1; SMILES CCCCCCCCCCCCCCCCCC(=O)OC[C@@H](O)COP(=O)([O-])OC[C@@H](O)CO
Right side:
- 1-octadecanoyl-sn-glycero-3-phospho-(3'-octadecanoyl-1'-sn-glycerol) [1-stearoyl-sn-glycero-3-phospho-(3'-stearoyl-1'-sn-glycerol)(1−)]: CHEBI:232638; formula C42H82O10P, charge -1; SMILES CCCCCCCCCCCCCCCCCC(=O)OC[C@@H](O)COP(=O)([O-])OC[C@@H](O)COC(=O)CCCCCCCCCCCCCCCCC
- sn-glycero-3-phospho-(1'-sn-glycerol) [sn-glycero-3-phospho-(1'-sn-glycerol)(1−)]: CHEBI:64717; formula C6H14O8P, charge -1; SMILES O=P([O-])(OC[C@H](O)CO)OC[C@@H](O)CO
Reaction SMILES (left to right): CCCCCCCCCCCCCCCCCC(=O)OC[C@@H](O)COP(=O)([O-])OC[C@@H](O)CO.CCCCCCCCCCCCCCCCCC(=O)OC[C@@H](O)COP(=O)([O-])OC[C@@H](O)CO>>CCCCCCCCCCCCCCCCCC(=O)OC[C@@H](O)COP(=O)([O-])OC[C@@H](O)COC(=O)CCCCCCCCCCCCCCCCC.O=P([O-])(OC[C@H](O)CO)OC[C@@H](O)CO
Status: approved, chemically balanced.

Enzymes curated in Swiss-Prot (5 proteins, 5 organisms):
- Homo sapiens (Human): CLN5, Bis(monoacylglycero)phosphate synthase CLN5 (O75503; physiological direction left-to-right; experimental; PMID:37708259)
- Bos taurus (Bovine): CLN5, Bis(monoacylglycero)phosphate synthase CLN5 (Q1ZYR0; physiological direction left-to-right; by similarity)
- Canis lupus familiaris (Dog) (Canis familiaris): CLN5, Bis(monoacylglycero)phosphate synthase CLN5 (Q5JZQ9; physiological direction left-to-right; by similarity)
- Mus musculus (Mouse): Cln5, Bis(monoacylglycero)phosphate synthase CLN5 (Q3UMW8; physiological direction left-to-right; by similarity)
- Ovis aries (Sheep): CLN5, Bis(monoacylglycero)phosphate synthase CLN5 (A2TJ54; physiological direction left-to-right; by similarity)

Literature: PMID:37708259

These participants make up RHEA:77603: 2 1-octadecanoyl-sn-glycero-3-phospho-(1'-sn-glycerol) = 1-octadecanoyl-sn-glycero-3-phospho-(3'-octadecanoyl-1'-sn-glycerol) + sn-glycero-3-phospho-(1'-sn-glycerol)
Gene Ontology function: GO:0160121 bis(monoacylglycero)phosphate synthase activity
Comment: the glycerol backbone of PG (the stereochemistry of cellular PG is sn-glycero-3-phosphoryl-1’-glycerol) and is used for the synthesis of R,S-BMP
Specific form of: 2 1-acyl-sn-glycero-3-phospho-(1'-sn-glycerol) = 1-acyl-sn-glycero-3-phospho-(3'-acyl-sn-1'-glycerol) + sn-glycero-3-phospho-(1'-sn-glycerol) (RHEA:77619)
